FBXL9P (Homo sapiens): relations recorded in Comparative Toxicogenomics Database
Pathway Commons computed the links between genes from records about chemicals. Many just mean that two genes share a chemical or a treatment in the cited papers.

FBXL9P is affected by Arsenic [PMID 25304211]; Butylparaben [PMID 17121429]; CGP 52608 [PMID 28238834]; CH-223191 [PMID 28655636]; Resveratrol [PMID 23557933]; aflatoxin B1 [PMID 30157460]; atrazine [PMID 22378314]; benzo[a]pyrene [PMID 27901495]; bisphenol A [PMID 31601247]; calcitriol [PMID 21592394]; cisplatin [PMID 27392435]; methylparaben [PMID 17121429]; rotenone [PMID 29955902]; sodium arsenite [PMID 34032870]; testosterone [PMID 21592394]; valproic acid [PMID 29154799].
FBXL9P is in a complex with RORA.